MNXR103201: Prostaglandin transport via bicarbonate countertransport

Reaction: hydrogencarbonate [side 1] + prostaglandin E2 [side 2] = hydrogencarbonate [side 2] + prostaglandin E2 [side 1]
Mass and charge balanced. Transport between compartments.
Compounds:
- hydrogencarbonate (MNXM1094693; chebi:17544), CHO3, charge -1, SMILES [H]OC(=O)[O-]
- prostaglandin E2 (MNXM661; chebi:606564), C20H31O5, charge -1, SMILES CCCCC[C@H](O)/C=C/[C@H]1[C@H](O)CC(=O)[C@@H]1C/C=C\CCCC(=O)[O-]

The same reaction in each source database:
- BiGG PROSTGE2t (Prostaglandin transport via bicarbonate countertransport): Bicarbonate [extracellular] + Prostaglandin E2 [cytosol] = Bicarbonate [cytosol] + Prostaglandin E2 [extracellular]
- VMH PROSTGE2t: Bicarbonate [cytosol] + prostaglandin E2(1-) [extracellular] => Bicarbonate [extracellular] + prostaglandin E2(1-) [cytosol]
